SMAD3-SKI-NCOR complex

Organism: Homo sapiens

Subunits:
Nuclear receptor corepressor 1 (NCOR1, UniProt O75376). Mediates transcriptional repression by certain nuclear receptors. Part of a complex which promotes histone deacetylation and the formation of repressive chromatin structures which may impede the access of basal transcription factors. Participates in the transcriptional repressor activity produced by BCL6.
Ski oncogene (SKI, UniProt P12755). May play a role in terminal differentiation of skeletal muscle cells but not in the determination of cells to the myogenic lineage. Functions as a repressor of TGF-beta signaling.
Mothers against decapentaplegic homolog 3 (SMAD3, UniProt P84022). Receptor-regulated SMAD (R-SMAD) that is an intracellular signal transducer and transcriptional modulator activated by TGF-beta (transforming growth factor) and activin type 1 receptor kinases. Binds the TRE element in the promoter region of many genes that are regulated by TGF-beta and, on formation of the SMAD3/SMAD4 complex, activates transcription. Also can form a SMAD3/SMAD4/JUN/FOS complex at the AP-1/SMAD site to regulate TGF-beta-mediated transcription. Has an inhibitory effect on wound healing probably by modulating both growth and migration of primary keratinocytes and by altering the TGF-mediated chemotaxis of monocytes. This effect on wound healing appears to be hormone-sensitive. Regulator of chondrogenesis and osteogenesis and inhibits early healing of bone fractures. Positively regulates PDPK1 kinase activity by stimulating its dissociation from the 14-3-3 protein YWHAQ which acts as a negative regulator.